Protein <=> L-Isoleucyl-tRNA(Ile)
KEGG reaction R00170

Equation:
Protein <=> L-Isoleucyl-tRNA(Ile)

Compounds:
- Protein (C00017, C2H4NO2R(C2H2NOR)n)
- L-Isoleucyl-tRNA(Ile) (C03127, C21H32N6O11PR(C5H8O6PR)n)

Comment:
- incomplete
